# RNF31 protein (gene RNF31, UniProt A6QNU0, BMDBP02522)

Organism: Bos taurus
Type: enzyme
General function: Involved in zinc ion binding

## Associated metabolites
Zinc